Paraoxon (cpd04010) in ModelSEED biochemistry

formula C10H14NO6P, charge 0, mass 275.0; SMILES CCOP(=O)(OCC)Oc1ccc([N+](=O)[O-])cc1; InChIKey WYMSBXTXOHUIGT-UHFFFAOYSA-N

Synonyms: O,O-Diethyl-O-p-nitrophenylphosphoric acid; O,O-diethyl O-p-nitrophenyl phosphate; O,O-diethyl-O-p-nitrophenylphosphoric acid; diethyl 4-nitrophenyl phosphate; diethyl p-nitrophenyl phosphate; diethyl paraoxon; diethyl-p-nitrophenyl phosphate; ethyl paraoxon

KEGG C06606; MetaCyc PARAOXON; ChEBI 27827

Formed in:
- H2O + DNTP => H+ + H2S + Paraoxon (rxn03572, EC 1.14.14.1)
- O2 + DNTP + Reduced flavoprotein <=> H2O + S + Paraoxon + Oxidized flavoprotein (rxn13961, EC 1.14.14.1)
- DNTP => Paraoxon (rxn14251, EC 1.14.-.-)
- O2 + DNTP + 2 Reduced flavin <=> H2O + 3 H+ + H2S + Paraoxon + 2 Flavin (rxn57713)
Consumed in:
- H2O + Paraoxon => H+ + PNP + Diethylphosphoric acid (rxn03837, EC 3.1.8.1)